PARVA (Homo sapiens): relations recorded in PhosphoSitePlus

PARVA has its phosphorylation controlled by MAPK1 [PMID 15353548, 18691976, 19369195, 19651622, 20068231, 20071362 and 17 more].